A compound

[Properties]
Formula: C59H88O22
Exact mass: 1148.5767
Mol weight: 1149.31

[Classification]
Glycosides > O-glycosides > Saponins > Steroid

The compound described above: Condurango glycoside A0
KEGG compound C17768

[Cross-references]
CAS: 115810-21-4
PubChem: 163311814
ChEBI: 138875
